Pathway: pyridoxal 5'-phosphate salvage
Organism: Bordetella petrii (strain ATCC BAA-461 / DSM 12804 / CCUG 43448 / CIP 107267 / Se-1111R)

Class: Cofactor metabolism

Sub-pathway: pyridoxal 5'-phosphate from pyridoxamine 5'-phosphate
Step 1 of 1: Pyridoxine/pyridoxamine 5'-phosphate oxidase, gene pdxH (Bpet0860), UniProt A9I847, EC 1.4.3.5
  pyridoxamine 5'-phosphate + O2 + H2O = pyridoxal 5'-phosphate + H2O2 + NH4(+) [RHEA:15817]
  pyridoxine 5'-phosphate + O2 = pyridoxal 5'-phosphate + H2O2 [RHEA:15149]
  Cofactors: FMN
  Evidence for the pathway: by sequence model

Sub-pathway: pyridoxal 5'-phosphate from pyridoxine 5'-phosphate
Step 1 of 1: Pyridoxine/pyridoxamine 5'-phosphate oxidase, gene pdxH (Bpet0860), UniProt A9I847, EC 1.4.3.5
  pyridoxamine 5'-phosphate + O2 + H2O = pyridoxal 5'-phosphate + H2O2 + NH4(+) [RHEA:15817]
  pyridoxine 5'-phosphate + O2 = pyridoxal 5'-phosphate + H2O2 [RHEA:15149]
  Cofactors: FMN
  Function: Catalyzes the oxidation of either pyridoxine 5'-phosphate (PNP) or pyridoxamine 5'-phosphate (PMP) into pyridoxal 5'-phosphate (PLP).
  Evidence for the pathway: by sequence model
